Relations of Homo sapiens ATOH8 in Comparative Toxicogenomics Database, through Pathway Commons
Pathway Commons computed the links between genes from records about chemicals. Many just mean that two genes share a chemical or a treatment in the cited papers.

ATOH8 has its expression controlled by TGFB1 [PMID 30165855].
ATOH8 is affected by (R)-pantothenic acid [PMID 19397697]; 17beta-estradiol [PMID 30165855]; 2,3,7,8-tetrachlorodibenzodioxine [PMID 16214954, 20106945, 21632981, 21889950, 25703434, 25975270 and 1 more]; 5-fluorouracil [PMID 16584549]; Aflatoxin B2 alpha [PMID 30157460]; Indeno[1,2,3-cd]pyrene [PMID 32251684]; N(alpha)-methyl-L-tryptophan [PMID 31054353]; S-(1,2-dichlorovinyl)-L-cysteine [PMID 33725128, 35811015]; aflatoxin B1 [PMID 30157460]; all-trans-retinoic acid [PMID 20488242, 21934132]; benzo[a]pyrene [PMID 27901495]; benzo[e]pyrene [PMID 30157460]; bisphenol A [PMID 31601247]; boron molecular entity [PMID 30684454]; cyclosporin A [PMID 27989131]; daidzein [PMID 27424125]; daidzein 7-O-beta-D-glucoside [PMID 27424125]; doxorubicin [PMID 29803840]; formaldehyde [PMID 17938736, 28937961]; genistein [PMID 27424125]; genistein 7-O-beta-D-glucoside [PMID 27424125]; glycitein [PMID 27424125]; glycitin [PMID 27424125]; iron dichloride [PMID 35984750]; leflunomide [PMID 24136188, 28988120].
ATOH8 is affected by lipopolysaccharide [PMID 35811015]; methapyrilene [PMID 30157460]; mono(2-ethylhexyl) phthalate [PMID 36695872]; paracetamol [PMID 29067470, 33387578]; picene [PMID 32251684]; potassium chromate [PMID 22714537]; silicon dioxide [PMID 25895662]; sulforaphane [PMID 31838189]; tebuconazole [PMID 30458266]; triclosan [PMID 30510588]; troglitazone [PMID 19140230]; valproic acid [PMID 15901671, 23179753, 29154799]; zoledronic acid [PMID 24714768].